Organism: Homo sapiens

Regulation collected from pathway and interaction resources:
Signalling regulators without a cited paper, each inhibits [this gene product]: ADCYAP1, CALCA, CRH, NPY, SST [Wang]
Signalling regulators without a cited paper, each activates [this gene product]: GAL, RERE, TRH [Wang]
GSX1 (GS homeobox 1) induces transcription of [this gene product] [ExTRI, GEREDB, GOA; PMID 11731616, 8631293]
IKZF1 (DNA-binding protein Ikaros) induces transcription of [this gene product] [ExTRI, GEREDB, NTNU.Curated; PMID 16467156]

Intercellular roles and location: ecm, extracellular, intracellular, ligand, secreted

Target: GHRH
Identifier: P01286
Protein name: Somatoliberin